CALD1 (Homo sapiens): relations recorded in Comparative Toxicogenomics Database
This database curates links between chemicals and genes. Its gene-to-gene pairs are inferred by rule, often only because both genes are linked to the same chemical, so the cited papers may not show a direct effect.

CALD1 controls expression of MYH11 [PMID 17908691].
CALD1 has its expression controlled by AKT2; IGF1 [PMID 17908691]; NOG [PMID 27188386]; TGFB1 [PMID 20864298, 30165855].
CALD1 has its state changed by OGA.
CALD1 is affected by (-)-demecolcine [PMID 23649840]; 17beta-estradiol [PMID 30165855, 31614463, 32145629]; 2,4-dibromophenyl 2,4,6-tribromophenyl ether [PMID 31675489]; 2-amino-14,16-dimethyloctadecan-3-ol [PMID 32044396]; 2-methylcholine [PMID 21179406]; 5-azacytidine [PMID 20823114]; Arsenic [PMID 25304211]; Arsenic Trioxide [PMID 22535156]; Bisphenol B [PMID 34186270]; CGP 52608 [PMID 28238834]; Copper [PMID 24690739]; Cuprizon [PMID 34122009]; FR900359 [PMID 37730182]; N(alpha)-methyl-L-tryptophan [PMID 31054353]; N-methyl-4-phenylpyridinium [PMID 24810058]; Salinomycin [PMID 19682730]; Selenium [PMID 19244175]; Silver [PMID 28959546]; Vincristine [PMID 23649840]; Vitamin E [PMID 19244175]; Zinc deficiency [PMID 16870260]; acrolein [PMID 32699268, 32845096]; acrylamide [PMID 32763439]; aflatoxin B1 [PMID 27153756]; aflatoxin M1 [PMID 30928695].
CALD1 is affected by alpha-pinene [PMID 32699268]; aristolochic acid A [PMID 33212167]; arsenite(3-) [PMID 23974009]; benzatropine [PMID 34122009]; benzo[a]pyrene [PMID 22228805, 27901495, 30453624, 33278487]; benzo[a]pyrene diol epoxide I [PMID 20018196]; bis(2-ethylhexyl) phthalate [PMID 31163220]; bisphenol A [PMID 34186270]; bisphenol F [PMID 34186270]; cadmium dichloride [PMID 24419708]; carbamazepine [PMID 25979313]; cobalt dichloride [PMID 19320972]; coumarin [PMID 35688186]; dimethylarsinous acid [PMID 23487506]; dioxygen [PMID 22535156]; disulfiram [PMID 24690739]; dorsomorphin [PMID 27188386]; doxorubicin [PMID 29803840]; enzyme inhibitor [PMID 23301498]; formaldehyde [PMID 20655997, 23649840]; geldanamycin [PMID 26705709]; isotretinoin [PMID 20436886]; ivermectin [PMID 32959892]; lead(0) [PMID 19921347]; lead(II) chloride [PMID 24419708].
CALD1 is affected by methylmercury chloride [PMID 23179753, 26272509, 27188386, 28001369]; ozone [PMID 32699268, 32845096]; paracetamol [PMID 21420995, 26690555, 33387578]; perfluorooctane-1-sulfonic acid [PMID 27153767]; perfluorooctanoic acid [PMID 36326898]; phenylmercury acetate [PMID 26272509, 27188386]; potassium dichromate [PMID 11678601, 23608068, 23718831]; raloxifene hydrochloride [PMID 19429434]; ribonucleotide; simvastatin [PMID 14630613]; sirolimus [PMID 17908691]; sodium arsenite [PMID 25493608, 28589171, 34032870]; sunitinib [PMID 31533062]; temozolomide [PMID 31758290]; tetrahydropalmatine [PMID 20109541]; torcetrapib [PMID 23228038]; trichostatin A [PMID 24935251, 26705709]; valproic acid [PMID 24383497, 24935251, 26272509, 26705709, 27188386, 28001369 and 1 more]; volatile organic compound [PMID 32699268]; zinc dichloride [PMID 16870260].
CALD1 is in a complex with RORA.